Ortholog: dihydropyrimidinase-related protein 5
KEGG ortholog K07529
Symbol: DPYSL5, CRAM

## Pathways
* Axon guidance (map04360)

## Genes in model organisms
* Homo sapiens (human): DPYSL5
* Mus musculus (house mouse): Dpysl5
* Rattus norvegicus (rat): Dpysl5
